Reactions and enzymes of one metabolic pathway
1. 3-oxoadipate enol-lactone + H2O = 3-oxoadipate
   enzyme: 3-oxoadipate enol-lactonase (EC 3.1.1.24)
   note: natural substrates
   ids: KEGG R02991; MetaCyc 3-OXOADIPATE-ENOL-LACTONASE-RXN; BRENDA BR11711
2. cis,cis-butadiene-1,2,4-tricarboxylate = 2-carboxy-2,5-dihydro-5-oxofuran-2-acetate
   enzyme: 3-carboxy-cis,cis-muconate cycloisomerase (EC 5.5.1.2); Carboxy-cis,cis-muconate cyclase (EC 5.5.1.5)
   note: natural substrates
   ids: KEGG R03307,R03308; MetaCyc 5.5.1.2-RXN,CARBOXY-CISCIS-MUCONATE-CYCLASE-RXN; SABIO-RK 3123; BRENDA BR260,BR263
3. (R)-2-carboxy-2,5-dihydro-5-oxofuran-2-acetate = 4,5-dihydro-5-oxofuran-2-acetate + CO2
   enzyme: 4-carboxymuconolactone decarboxylase (EC 4.1.1.44)
   note: natural substrates
   ids: KEGG R03470; MetaCyc 4-CARBOXYMUCONOLACTONE-DECARBOXYLASE-RXN; BRENDA BR3361,BS18492
4. 3,4-dihydroxybenzoate + O2 = 3-carboxy-cis,cis-muconate
   enzyme: protocatechuate 3,4-dioxygenase (EC 1.13.11.3)
   note: natural substrates
   ids: KEGG R01631; MetaCyc PROTOCATECHUATE-34-DIOXYGENASE-RXN; BRENDA BR40477
Gene names in square brackets are Swiss-Prot proteins with that EC number.

Pathway: protocatechuate degradation II (ortho-cleavage pathway) (MetaCyc pathway; reactions matched in BKMS-react)